DNA polymerase III subunit delta
KEGG ortholog K02340
Symbol: holA
EC: 2.7.7.7

[Pathways]
- DNA replication (map03030)
- Mismatch repair (map03430)
- Homologous recombination (map03440)

[Functional classification]
- KEGG Orthology (KO) > Brite Hierarchies > Protein families: genetic information processing > DNA replication proteins
- KEGG Orthology (KO) > Brite Hierarchies > Protein families: genetic information processing > DNA repair and recombination proteins
- Enzymes > 2. Transferases > 2.7  Transferring phosphorus-containing groups > 2.7.7  Nucleotidyltransferases > 2.7.7.7  DNA-directed DNA polymerase
- DNA replication proteins > Prokaryotic type > DNA Replication Elongation Factors > Elongation factors (bacterial) > DNA polymerase III holoenzyme
- DNA repair and recombination proteins > Prokaryotic type > SSBR (single strand breaks repair) > MMR (mismatch excision repair) > DNA polymerase III holoenzyme

[Genes in model organisms]
- Escherichia coli K-12 MG1655: holA
- Bacillus subtilis subsp. subtilis 168: holA
- Mycobacterium tuberculosis H37Rv: Rv2413c
- Pseudomonas aeruginosa PAO1: holA
- Synechocystis sp. PCC 6803: sll0544

[Cross-references]
- COG: COG1466
- GO: 0003887

[References]
- Magdalena Coman M et al. Dual functions, clamp opening and primer-template recognition, define a key clamp loader subunit. J Mol Biol 342:1457-69 (2004) doi:10.1016/j.jmb.2004.07.097
